Pathway figure: JAK2/STAT3 Signaling Pathway in the Tumorigenesis, Chemotherapy Resistance, and Treatment of Solid Tumors: A Systemic Review
Paper: Role of JAK2/STAT3 Signaling Pathway in the Tumorigenesis, Chemotherapy Resistance, and Treatment of Solid Tumors: A Systemic Review. Teklie Mengie Ayele, et al. J Inflamm Res. 2022;15:1349-1364. PMC8887966, F2
Text mining of the figure suggests these Mus musculus genes: Jak2, Stat3, Ccnd1, Bel

Caption: Schematic representation of the JAK2/STAT3 signaling pathway. (1) Receptor binding: Ligands such as cytokines and growth factors bind to extracellular domains of the receptors. (2) JAK2 phosphorylation: Following ligand binding receptor-associated JAK2 undergo phosphorylation to each other. (3) STAT3 phosphorylation: Activated JAK2 kinase domain (JH1) phosphorylates cytoplasmic tails of receptors, recruiting STAT3 to the receptor, and becomes phosphorylated at Tyr 705. (4) Dimerization: Phosphorylated STAT3 dimerizes at SH2 domain. (5) Translocation: Dimerized STAT3 translocates into the nucleus where it binds to the promoter region of DNA. (6) Gene Expression: Dimerized STAT3 acts as transcription factor and activates the transcription of target genes involved in regulating cell growth.
